Reaction: H2O + Acceptor + 1,10-Diaminodecane <-> NH3 + Reduced acceptor + 10-Aminodecanal (SABIO-RK)

Paracoccus denitrificans: methylamine dehydrogenase (amicyanin) (EC 1.4.9.1), mauA (P22619), mauB (P29894), mauB (P29894). Source: Conversion of Methylamine Dehydrogenase to a Long-Chain Amine Dehydrogenase by Mutagenesis of a Single Residue (PMID 10985763).
  1,10-Diaminodecane + H2O + Acceptor => 10-Aminodecanal + Reduced acceptor + NH3; rate law Michaelis-Menten; recombinant; pH 7.5, 30 °C; concentration(unknown compound) 1.6e-08 M, concentration(Acceptor) 0.00017 M, Km(1,10-Diaminodecane) 0.0012 ± 0.00015 M, concentration(Acceptor) 0.0048 M, kcat 21 ± 1 s^-1